Oleoyl-groups (cpd27717) in ModelSEED biochemistry

formula C18H33OR, charge 0; SMILES *C(=O)CCCCCCC/C=C\CCCCCCCC

Synonyms: Oleoyl-lipid; a (9Z)-octadecenoyl-containing glycerolipid; a [glycerolipid]-oleate; a [phospholipid]-oleate; an oleoyl-[glycerolipid]; an oleoyl-[phospholipid]

MetaCyc Oleoyl-groups, Oleoyl-lipid, Phospholipid-Oleate; ChEBI 88240

Formed in:
- H+ + cis-octadec-9-enoyl-coa + Lipids <=> CoA + Oleoyl-groups (rxn25761)
- H+ + RH + cis-octadec-9-enoyl-coa <=> CoA + Oleoyl-groups (rxn48292)
Consumed in:
- O2 + Donor-H2 + Oleoyl-groups <=> 2 H2O + Acceptor + Linoleoyl-groups (rxn25758, EC 1.14.19.6)
- O2 + 2 H+ + 2 FERROCYTOCHROME-B5 + Oleoyl-groups <=> 2 H2O + 2 FERRICYTOCHROME-B5 + CPD-17285 (rxn42112, EC 1.14.19.34)
- O2 + 2 H+ + Oleoyl-groups + 2 Reduced-ferredoxins <=> 2 H2O + Linoleoyl-groups + 2 Oxidized-ferredoxins (rxn42460)
- O2 + 2 H+ + 2 FERROCYTOCHROME-B5 + Oleoyl-groups <=> 2 H2O + 2 FERRICYTOCHROME-B5 + Linoleoyl-groups (rxn43617)
- O2 + 2 H+ + 2 FERROCYTOCHROME-B5 + Oleoyl-groups <=> H2O + 2 FERRICYTOCHROME-B5 + CPD-17396 (rxn45511)
- S-Adenosyl-L-methionine + Oleoyl-groups <=> S-Adenosyl-homocysteine + H+ + Lipid-dihydrosterculate (rxn48180)
- O2 + 2 H+ + Oleoyl-groups + 2 Fe(II)-[cytochrome b5] <=> 2 H2O + CPD-17285 + 2 Fe(III)-[cytochrome b5] (rxn50748)
- O2 + 2 H+ + Oleoyl-groups + 2 Fe(II)-[cytochrome b5] <=> 2 H2O + Linoleoyl-groups + 2 Fe(III)-[cytochrome b5] (rxn52258)
- O2 + 2 H+ + Oleoyl-groups + 2 reduced [2Fe-2S]-[ferredoxin] <=> 2 H2O + Linoleoyl-groups + 2 oxidized [2Fe-2S]-[ferredoxin] (rxn52269)
- Oleoyl-groups <=> a [phospholipid]-elaidate (rxn60169)